A KEGG ortholog group

## Pathways
  Axon guidance (map04360)
  Phototransduction - fly (map04745)
  map04900 (map04900)
  GnRH secretion (map04929)

## Functional classification
  KEGG Orthology (KO) > Brite Hierarchies > Protein families: signaling and cellular processes > Ion channels
  Ion channels > Voltage-gated cation channels > Transient receptor potential channel (TRP)

Name of this ortholog: transient receptor potential cation channel subfamily C member 4
KEGG ortholog K04967
Symbol: TRPC4

## Genes in model organisms
  Homo sapiens (human): TRPC4
  Mus musculus (house mouse): Trpc4
  Drosophila melanogaster (fruit fly): Trpgamma, trp
  Caenorhabditis elegans (nematode): trp-2, trp-1
  Rattus norvegicus (rat): Trpc4
  Danio rerio (zebrafish): trpc4b, trpc4a

## Cross-references
  GO: 0015279
  TC: 1.A.4.1.1 1.A.4.1.9 1.A.4.1.10 1.A.4.1.12

## References
  Graziani A et al. Cell-cell contact formation governs Ca2+ signaling by TRPC4 in the vascular endothelium: evidence for a regulatory TRPC4-beta-catenin interaction. J Biol Chem 285:4213-23 (2010) doi:10.1074/jbc.M109.060301
  McKay RR et al. Cloning and expression of the human transient receptor potential 4 (TRP4) gene: localization and functional expression of human TRP4 and TRP3. Biochem J 351 Pt 3:735-46 (2000) doi:10.1042/bj3510735
  Xu XZ et al. TRPgamma, a drosophila TRP-related subunit, forms a regulated cation channel with TRPL. Neuron 26:647-57 (2000) doi:10.1016/S0896-6273(00)81201-5
  Hardie RC and Minke B. The trp gene is essential for a light-activated Ca2+ channel in Drosophila photoreceptors. Neuron 8:643-51 (1992) PMID:1314617
